Reaction: 1,2-dihydro-beta-NADP (MNXM162728) + H(+) (MNXM1) + O2 (MNXM735438) = NADP(+) (MNXM5) + H2O2 (MNXM732620)
Mass and charge balanced.

The same reaction in each source database:
- MetaCyc: 1,2-dihydro-beta-NADP + H+ + dioxygen => NADP+ + hydrogen peroxide
- Rhea: 1,2-dihydro-beta-NADP + O2 + H(+) = H2O2 + NADP(+)
- ModelSEED: O2 + H+ + 1,2-dihydro-beta-NADP = NADP + H2O2

Names: renalase
EC numbers: 1.6.3.5 (renalase)
Source identifiers: MetaCyc RXN-15116, Rhea 40399, ModelSEED rxn43935
MetaNetX MNXR119151
